RAD51
Organism: Homo sapiens
Source: UniProt family, subfamily

Members (6):
- RAD51, RAD51B, RAD51C, RAD51D, XRCC2, XRCC3